temsirolimus
Mus musculus, Comparative Toxicogenomics Database, MeSH C401859

Temsirolimus results in decreased expression of protein:
- Cnp, Mag, Mog (PMID 32956517)

Interactions in context:
- [perifosine co-treated with temsirolimus] results in decreased activity of AKT1 protein (PMID 21267448)
- temsirolimus inhibits the reaction [Dronabinol results in increased expression of CNP protein] (PMID 32956517)
- temsirolimus inhibits the reaction [Dronabinol results in increased expression of MAG protein] (PMID 32956517)
- temsirolimus inhibits the reaction [Dronabinol results in increased expression of MOG protein] (PMID 32956517)
- [perifosine co-treated with temsirolimus] results in decreased activity of MTOR protein (PMID 21267448)
- temsirolimus inhibits the reaction [Dronabinol results in increased phosphorylation of RPS6KB1 protein] (PMID 32773031)
- temsirolimus inhibits the reaction [Dronabinol results in increased expression of SQSTM1 protein] (PMID 32773031)
- temsirolimus inhibits the reaction [Dronabinol results in increased phosphorylation of ULK1 protein] (PMID 32773031)

Effects on cell and tissue processes:
- [perifosine co-treated with temsirolimus] results in increased cell death, in Neuroglia (PMID 21267448)
- [temsirolimus co-treated with IFNG protein] results in increased cell death (PMID 16845661)
- [perifosine co-treated with temsirolimus] results in decreased cell population proliferation, in Neuroglia (PMID 21267448)
- [temsirolimus co-treated with IFNG protein] results in decreased cell population proliferation (PMID 16845661)
- temsirolimus inhibits the reaction [Dronabinol results in increased myelination], in White Matter (PMID 32956517)
- temsirolimus inhibits the reaction [Dronabinol results in increased oligodendrocyte differentiation], in Corpus Callosum, Oligodendroglia (PMID 32956517)
